MNXR160302: Phosphatidate phosphatase (18:0/16:1(9Z))

Reaction: 1,2-Diacyl-sn-glycerol(18:0/16:1(9Z)) + phosphate = 1-octadecanoyl-2-9-hexadecenoyl-sn-glycerol-3-phosphate + H2O
Not balanced or not checked.
Compounds:
- 1,2-Diacyl-sn-glycerol(18:0/16:1(9Z)) (MNXM1091534; biggM:12dgr1801619Z)
- phosphate (MNXM9; chebi:43474), HO4P, charge -2, SMILES [H]OP(=O)([O-])[O-]
- 1-octadecanoyl-2-9-hexadecenoyl-sn-glycerol-3-phosphate (MNXM1093546; biggM:pa1801619Z)
- H2O (WATER; mnx:WATER), H2O, charge 0, SMILES [H]O[H]

The same reaction in each source database:
- BiGG PAPA_STC_HDE_c (Phosphatidate phosphatase (18:0/16:1(9Z))): Phosphate + 1,2-Diacyl-sn-glycerol(18:0/16:1(9Z)) = H2O H2O + 1-octadecanoyl-2-9-hexadecenoyl-sn-glycerol-3-phosphate
- BiGG PAPA_STC_HDE_h (Phosphatidate phosphatase (18:0/16:1(9Z))): Phosphate + 1,2-Diacyl-sn-glycerol(18:0/16:1(9Z)) = H2O H2O + 1-octadecanoyl-2-9-hexadecenoyl-sn-glycerol-3-phosphate
